Regulon: TPP regulon
Species: Deinococcus deserti VCD115
Database: RegPrecise 3
Biological process: Thiamine biosynthesis
Effector: Thiamine pyrophosphate
Regulator family: RF00059
Regulog: TPP - Deinococcus-Thermus
Regulator type: RNA regulatory element
Size: 13 genes in 2 operons
Method: comparative genomics reconstruction; positions are relative to the first gene's start codon

Regulated operons:
- thiB-Deide_15840-thiP-thiQ2-Deide_15870-Deide_15880-thiN. Element: TGCGTCACCGGGGGT... at -144 (score 61.7). Genes: thiB (Deide_15830): Thiamin ABC transporter, substrate-binding component; Deide_15840: Putative nuclease; thiP (Deide_15850): Thiamin ABC transporter, permease protein; thiQ2 (Deide_15860): Thiamin ABC transporter, ATP-binding protein; Deide_15870: Conserved hypothetical protein, precursor; Deide_15880: Conserved hypothetical protein; thiN (Deide_15890): Thiamin pyrophosphokinase (EC 2.7.6.2).
- thiC-thiE-thiS-thiG-thiO-thiD. Element: AGCGTCACCAGGGGT... at -352 (score 71.1). Genes: thiC (Deide_04510): Thiamin biosynthesis protein ThiC; thiE (Deide_04520): Thiamin-phosphate pyrophosphorylase (EC 2.5.1.3); thiS (Deide_04525): Sulfur carrier protein ThiS; thiG (Deide_04530): Thiazole biosynthesis protein ThiG; thiO (Deide_04540): Glycine oxidase ThiO (EC 1.4.3.19); thiD (Deide_04550): Phosphomethylpyrimidine kinase (EC 2.7.4.7).
